fatty acid oxidation (octanoate) (PW001022)

Organism: Escherichia coli K-12 MG1655
Source: ECMDB

Proteins
3-ketoacyl-CoA thiolase (fadA, b3845, P21151); 3-ketoacyl-CoA thiolase_ (fadI, b2342, P76503); Fatty acid oxidation complex subunit alpha_ (fadJ, b2341, P77399); Probable enoyl-CoA hydratase paaF (paaF, b1393, P76082); Short-chain-fatty-acid--CoA ligase (fadK, b1701, P38135)

Metabolites
(2E)-Octenoyl-CoA; (S)-Hydroxyoctanoyl-CoA; 3-Oxooctanoyl-CoA; Acetyl-CoA; Adenosine monophosphate; Adenosine triphosphate; Caprylic acid; Coenzyme A; Decanoyl-CoA (N-C10:0CoA); Hydrogen ion; NAD; NADH; Octanoyl-CoA; Water

Reactions of these enzymes among the pathway's metabolites
1. 3-Oxooctanoyl-CoA + Coenzyme A => Acetyl-CoA + Decanoyl-CoA (n-C10:0CoA) + Decanoyl-CoA (N-C10:0CoA); enzyme: 3-ketoacyl-CoA thiolase (fadA), 3-ketoacyl-CoA thiolase_ (fadI)
2. Caprylic acid + Adenosine triphosphate + Coenzyme A => Adenosine monophosphate + Octanoyl-CoA; enzyme: Short-chain-fatty-acid--CoA ligase (fadK)
3. (S)-Hydroxyoctanoyl-CoA => (2E)-Octenoyl-CoA; enzyme: Fatty acid oxidation complex subunit alpha_ (fadJ)
4. (2E)-Octenoyl-CoA => Water + (S)-Hydroxyoctanoyl-CoA; enzyme: Probable enoyl-CoA hydratase paaF (paaF)